Pathway: L-methionine biosynthesis via salvage pathway
Organism: Staphylococcus aureus (strain MW2)

Class: Amino-acid biosynthesis

Sub-pathway: S-methyl-5-thio-alpha-D-ribose 1-phosphate from S-methyl-5'-thioadenosine (hydrolase route)
Step 1 of 2: 5'-methylthioadenosine/S-adenosylhomocysteine nucleosidase, gene mtnN (MW1550), UniProt Q7A0R5, EC 3.2.2.9
  S-adenosyl-L-homocysteine + H2O = S-(5-deoxy-D-ribos-5-yl)-L-homocysteine + adenine [RHEA:17805]
  S-methyl-5'-thioadenosine + H2O = 5-(methylsulfanyl)-D-ribose + adenine [RHEA:13617]
  5'-deoxyadenosine + H2O => 5-deoxy-D-ribose + adenine [RHEA:29859]
  Function: Catalyzes the irreversible cleavage of the glycosidic bond in both 5'-methylthioadenosine (MTA) and S-adenosylhomocysteine (SAH/AdoHcy) to adenine and the corresponding thioribose, 5'-methylthioribose and S-ribosylhomocysteine, respectively. Also cleaves 5'-deoxyadenosine, a toxic by-product of radical S-adenosylmethionine (SAM) enzymes, into 5-deoxyribose and adenine.
  Evidence for the pathway: by sequence model
